MNXR131067: yapsin 1

Reaction: Unknown (MNXM1104963) = B-C junction peptide (MNXM167154) + H2O (WATER)
Not balanced or not checked.
EC numbers: 3.4.23.41 (yapsin 1)

The same reaction in each source database:
- SABIO-RK 12088: H2O + B-C junction peptide = Unknown
